Pathway figure: Role of Wnt Proteins in T cells
Paper: WNT/β-Catenin Signaling Pathway Regulating T Cell-Inflammation in the Tumor Microenvironment. Xin Li, et al. Front Immunol. 2019;10:2293. PMC6775198, Figure 1
Automatic matches of the figure's words to Homo sapiens gene names (unchecked): STAT6, CD4, FOXP3

Caption: Role of Wnt Proteins in T cells. (i) The differentiation of naïve CD8+ T cells into CD8+ T effector cells is inhibited, the development of memory precursor and central memory CD8+ T cells is promoted, and the expansion is stimulated by TCF-1. Naïve CD8+ T cells are resistant to becoming CD8 effector T cells if they are TCF-1high cells, whereas TCF-1low cells become active IFN-γ+ T-bet+ effector T cells. WNT/β-catenin-mediated activation of effector CD8+ T cells can stimulate the transcription of TCF-1, which inhibits type I IFN-mediated cell exhaustion. (ii) The differentiation of naïve CD4+ T cells into Th1 and Th17 cells is inhibited and differentiation into Th2 and Tfh subsets is promoted by TCF-1. Unlike TCF-1, all types of T cell differentiation and function are enhanced by the expression of β-catenin. The transcription of TCF-1 is inhibited by T-bet, which is the Th1 hallmark transcription factor, thus preventing the inhibition of T-bet-mediated transcription of IFN-γ. Beta-catenin activation enhances memory Th1 cell formation. In Th2 cells, the transcription of GATA-binding protein-3 (GATA-3) can be induced by β-catenin. GATA-3 stimulates the expression of IL-4, which can bind IL-4R and suppress transcription of the short form of TCF-1 via STAT6. In Th17 cells, IL-17 transcription can be suppressed by TCF-1 directly. Wnt signaling activation inhibits the transcription of TGF-βRI, II, and III, which has an important effect on Th17 differentiation. Upon β-catenin activation, RORγt transcription can be increased by TCF-1 directly. TCF-1 promotes Tfh differentiation by increasing Bcl-6 expression and inhibiting the transcription of Blimp-1 and IL2RA. (iii) TCF-1 inhibits the Treg cell-mediated suppression of effector T cell (Teff) proliferation. In the absence of WNT, the transcriptional repressor Foxp3 inhibits many genes including IL-2. TCF-1 activity is prioritized over Foxp3 when WNT is present, which results in the expression of various transcriptional targets shared by Foxp3 and TCF-1. TCF-1, T-cell factor 1; IFN-γ, interferon gamma; GATA3, GATA binding protein 3; IL-4, interleukin 4; TGFβRI, transforming growth factor beta receptor I; TGFβRII, transforming growth factor beta receptor II; TGFβRIII, transforming growth factor beta receptor III; Blimp-1, B lymphocyte-induced maturation protein-1; IL2RA, interleukin 2 receptor alpha.
